Curated chemical-gene interactions, Comparative Toxicogenomics Database
Organism: organism not stated

The compound results in decreased secretion of protein mutant form:
- CFTR (PMID 17936375)

The compound results in decreased activity of protein:
- CYP2D6 (PMID 20345925)

The compound binds to protein:
- HTR1A (PMID 2462161)

Interactions in context:
- the compound inhibits the reaction [[1,3-dipropyl-8-cyclopentylxanthine results in decreased activity of ADORA1 protein] which results in decreased susceptibility to Amitriptyline] (PMID 19429234)
- the compound binds to and results in decreased activity of ADRB1 protein (PMID 10556671, 12642377, 12732361)
- the compound binds to and results in decreased activity of ADRB2 protein (PMID 10556671, 12642377, 15710352)
- the compound inhibits the reaction [[Terbutaline binds to and results in increased activity of ADRB2 protein] which results in increased abundance of Cyclic AMP] (PMID 17718540)
- the compound inhibits the reaction [GCG protein results in increased abundance of Glucose] (PMID 3019152)
- the compound inhibits the reaction [8-Hydroxy-2-(di-n-propylamino)tetralin binds to HTR1A protein] (PMID 2462161)
- the compound inhibits the reaction [TNF protein affects the susceptibility to Carbachol] (PMID 11245595)

Effects on cell and tissue processes:
- the compound inhibits the reaction [Albuterol inhibits the reaction [Albuterol results in decreased cell population proliferation]], in T-Lymphocytes, Cell Line (PMID 11897990)
- the compound inhibits the reaction [Albuterol results in decreased cell population proliferation], in T-Lymphocytes, Cell Line (PMID 11897990)
- [Milrinone co-treated with GCG protein] inhibits the reaction [the compound results in decreased regulation of blood pressure], in Arteries (PMID 7629900)
- the compound results in decreased regulation of blood pressure, in Cardiovascular System (PMID 2908732)
- [Milrinone co-treated with GCG protein] inhibits the reaction [the compound results in decreased regulation of heart rate], in Heart (PMID 7629900)

Compound: Propranolol (MeSH D011433)
